Quantum dots as matrices for MALDI-MS
MALDI Matrix: Origins, Innovations, and Frontiers. Ran Wu, et al. Chem Rev. 2026 Feb 03;126(5). PMC12983221, F79

Quantum dots as matrices for MALDI-MS. (a) Schematic illustration of QDs as a matrix for the QDA-LDI-MS analysis of carbohydrates. Adapted and reproduced with permission from ref . Copyright 2016 John Wiley & Sons. (b) Schematic illustrations of the top-down strategy for the preparation of NGQDs, BNGQDs, and BGQDs from diverse HGs. Adapted and reproduced with permission from ref . Copyright 2022 American Chemical Society. (c) Synthesis of BNQDs and their application as an inorganic matrix for BPA analysis by MALDI-MS. Adapted and reproduced with permission from ref . Copyright 2023 Elsevier BV. (d) Synthesis pathway of BNS-MQDs. Adapted and reproduced with permission from ref . Copyright 2025 Elsevier BV
